MNXR113480: 4-oxo-4-(pyridin-3-yl)butanal:NADP+ oxidoreductase

Reaction: 4-oxo-4-(pyridin-3-yl)butanal + NADP(+) + H2O = 2 H(+) + NADPH + 4-oxo-4-(pyridin-3-yl)butanoate
Mass and charge balanced.
EC numbers: 1.2.1.-; 1.2.1.83 (3-succinoylsemialdehyde-pyridine dehydrogenase)

The same reaction in each source database:
- KEGG R10105 (4-oxo-4-(pyridin-3-yl)butanal:NADP+ oxidoreductase): 4-Oxo-1-(3-pyridyl)-1-butanone + NADP+ + H2O <=> 3-Succinoylpyridine + NADPH + H+
- MetaCyc RXN-13089: 4-oxo-4-(pyridin-3-yl)butanal + H2O + NADP+ => 4-oxo-4-(3-pyridyl)-butanoate + NADPH + 2 H+
- Rhea 34215: 4-oxo-4-(pyridin-3-yl)butanal + NADP(+) + H2O = 4-oxo-4-(pyridin-3-yl)butanoate + NADPH + 2 H(+)
- ModelSEED rxn23374 (3-succinoylsemialdehyde-pyridine dehydrogenase; 4-oxo-4-(pyridin-3-yl)butanal:NADP+ oxidoreductase; RXN-13089.c): H2O + NADP + 4-Oxo-1-(3-pyridyl)-1-butanone = NADPH + 2 H+ + 3-Succinoylpyridine
